Pathway: LPS lipid A biosynthesis
Organism: Brucella canis (strain ATCC 23365 / NCTC 10854 / RM-666)

Class: Bacterial outer membrane biogenesis

Member: Bifunctional protein GlmU, gene glmU (BCAN_B0583), UniProt A9MBM3, EC 2.7.7.23, 2.3.1.157
  alpha-D-glucosamine 1-phosphate + acetyl-CoA = N-acetyl-alpha-D-glucosamine 1-phosphate + CoA + H(+) [RHEA:13725]
  N-acetyl-alpha-D-glucosamine 1-phosphate + UTP + H(+) = UDP-N-acetyl-alpha-D-glucosamine + diphosphate [RHEA:13509]
  Cofactors: Mg(2+)
  Location: Cytoplasm
  Function: Catalyzes the last two sequential reactions in the de novo biosynthetic pathway for UDP-N-acetylglucosamine (UDP-GlcNAc). The C-terminal domain catalyzes the transfer of acetyl group from acetyl coenzyme A to glucosamine-1-phosphate (GlcN-1-P) to produce N-acetylglucosamine-1-phosphate (GlcNAc-1-P), which is converted into UDP-GlcNAc by the transfer of uridine 5-monophosphate (from uridine 5-triphosphate), a reaction catalyzed by the N-terminal domain.
  Evidence for the pathway: by sequence model
Member: UDP-3-O-acylglucosamine N-acyltransferase, gene lpxD (BCAN_A1172), UniProt A9M5G6, EC 2.3.1.191
  a UDP-3-O-[(3R)-3-hydroxyacyl]-alpha-D-glucosamine + a (3R)-hydroxyacyl-[ACP] = a UDP-2-N,3-O-bis[(3R)-3-hydroxyacyl]-alpha-D-glucosamine + holo-[ACP] + H(+) [RHEA:53836]
  Function: Catalyzes the N-acylation of UDP-3-O-acylglucosamine using 3-hydroxyacyl-ACP as the acyl donor. Is involved in the biosynthesis of lipid A, a phosphorylated glycolipid that anchors the lipopolysaccharide to the outer membrane of the cell.
  Evidence for the pathway: by sequence model
